6,7-dimethyl-8-ribityllumazine synthase (gene RIBH, UniProt Q5PFS8, HMDBP13886); also called DMRL synthase, LS, Lumazine synthase

Organism: Salmonella enterica subsp. enterica serovar Paratyphi A str. ATCC 9150
EC: 2.5.1.78
Specific function: Catalyzes the formation of 6,7-dimethyl-8-ribityllumazine by condensation of 5-amino-6-(D-ribitylamino)uracil with 3,4-dihydroxy-2-butanone 4-phosphate. This is the penultimate step in the biosynthesis of riboflavin.
Domains: DMRL_synthase (PF00885)

Associated metabolites:
Lumazine

Pathways:
Biosynthesis of cofactors (map01240); Biosynthesis of secondary metabolites (map01110); riboflavin biosynthesis; Riboflavin metabolism (map00740)

Gene Ontology:
Biological process: riboflavin biosynthetic process
Cellular component: riboflavin synthase complex
Molecular function: 6,7-dimethyl-8-ribityllumazine synthase activity

References:
PMID 15531882